Protein lipoylation via endogenous pathway in Lodderomyces elongisporus (strain ATCC 11503 / CBS 2605 / JCM 1781 / NBRC 1676 / NRRL YB-4239) (Yeast) (Saccharomyces elongisporus)

Class: Protein modification

Sub-pathway: protein N(6)-(lipoyl)lysine from octanoyl-[acyl-carrier-protein]
Step 2 of 2: Lipoyl synthase, mitochondrial, gene LELG_04389, UniProt A5E450, EC 2.8.1.8
  [[Fe-S] cluster scaffold protein carrying a second [4Fe-4S](2+) cluster] + N(6)-octanoyl-L-lysyl-[protein] + 2 oxidized [2Fe-2S]-[ferredoxin] + 2 S-adenosyl-L-methionine + 4 H(+) = [[Fe-S] cluster scaffold protein] + N(6)-[(R)-dihydrolipoyl]-L-lysyl-[protein] + 4 Fe(3+) + 2 hydrogen sulfide + 2 5'-deoxyadenosine + 2 L-methionine + 2 reduced [2Fe-2S]-[ferredoxin] [RHEA:16585]
  Cofactors: [4Fe-4S] cluster
  Location: Mitochondrion
  Function: Catalyzes the radical-mediated insertion of two sulfur atoms into the C-6 and C-8 positions of the octanoyl moiety bound to the lipoyl domains of lipoate-dependent enzymes, thereby converting the octanoylated domains into lipoylated derivatives.
  Evidence for the pathway: by sequence model
